MNXR193308: 3-hydroxyacyl-[acyl-carrier-protein] dehydratase

Reaction: a (2E)-11-methyldodec-2-enoyl-[acp] + H2O = a (3R)-3-hydroxy-11-methyldodecanoyl-[acp]
Mass and charge balanced.
Compounds:
- a (2E)-11-methyldodec-2-enoyl-[acp] (MNXM1133781; metacycM:11-Methyl-Dodec-2-enoyl-ACPs), C27H47N3O9PS*2, charge -1, SMILES [*]N[C@@H](COP(=O)([O-])OCC(C)(C)[C@@H](O)C(=O)NCCC(=O)NCCSC(=O)/C=C/CCCCCCCC(C)C)C([*])=O
- H2O (WATER; mnx:WATER), H2O, charge 0, SMILES [H]O[H]
- a (3R)-3-hydroxy-11-methyldodecanoyl-[acp] (MNXM1133865; metacycM:3-Hydroxy-11-Methyldodecanoyl-ACPs), C27H49N3O10PS*2, charge -1, SMILES [*]N[C@@H](COP(=O)([O-])OCC(C)(C)[C@@H](O)C(=O)NCCC(=O)NCCSC(=O)C[C@H](O)CCCCCCCC(C)C)C([*])=O
EC numbers: 4.2.1.59 (3-hydroxyacyl-[acyl-carrier-protein] dehydratase)

The same reaction in each source database:
- MetaCyc RXN-21661: a (3R)-3-hydroxy-11-methyldodecanoyl-[acp] => a (2E)-11-methyldodec-2-enoyl-[acp] + H2O
